Pathway: biotin biosynthesis
Organism: Acinetobacter baylyi (strain ATCC 33305 / BD413 / ADP1)

Class: Cofactor biosynthesis

Member: Malonyl-[acyl-carrier protein] O-methyltransferase, gene bioC (ACIAD0858), UniProt Q6FDV0, EC 2.1.1.197
  malonyl-[ACP] + S-adenosyl-L-methionine = malonyl-[ACP] methyl ester + S-adenosyl-L-homocysteine [RHEA:17105]
  Evidence for the pathway: by sequence model

Sub-pathway: biotin from 7,8-diaminononanoate
Step 2 of 2: Biotin synthase, gene bioB (ACIAD2045), UniProt Q6FAP9, EC 2.8.1.6
  (4R,5S)-dethiobiotin + (sulfur carrier)-SH + 2 reduced [2Fe-2S]-[ferredoxin] + 2 S-adenosyl-L-methionine = (sulfur carrier)-H + biotin + 2 5'-deoxyadenosine + 2 L-methionine + 2 oxidized [2Fe-2S]-[ferredoxin] [RHEA:22060]
  Cofactors: [4Fe-4S] cluster, [2Fe-2S] cluster
  Function: Catalyzes the conversion of dethiobiotin (DTB) to biotin by the insertion of a sulfur atom into dethiobiotin via a radical-based mechanism.
  Evidence for the pathway: by sequence model
